Zinc
Callinectes sapidus, Comparative Toxicogenomics Database, MeSH D015032

Zinc results in increased expression of:
- MT1, MT2 (PMID 11803044)
